Pathway: peptidoglycan recycling
Organism: Yersinia pseudotuberculosis serotype IB (strain PB1/+)

Class: Cell wall biogenesis

Member: N-acetylmuramic acid 6-phosphate etherase, gene murQ (YPTS_2994), UniProt B2KA40, EC 4.2.1.126
  N-acetyl-D-muramate 6-phosphate + H2O = N-acetyl-D-glucosamine 6-phosphate + (R)-lactate [RHEA:26410]
  Function: Specifically catalyzes the cleavage of the D-lactyl ether substituent of MurNAc 6-phosphate, producing GlcNAc 6-phosphate and D-lactate. Together with AnmK, is also required for the utilization of anhydro-N-acetylmuramic acid (anhMurNAc) either imported from the medium or derived from its own cell wall murein, and thus plays a role in cell wall recycling.
  Evidence for the pathway: by sequence model
Member: N-acetyl-D-glucosamine kinase, gene nagK (YPTS_2523), UniProt B2K721, EC 2.7.1.59
  N-acetyl-D-glucosamine + ATP = N-acetyl-D-glucosamine 6-phosphate + ADP + H(+) [RHEA:17417]
  Evidence for the pathway: by sequence model
Member: Beta-hexosaminidase, gene nagZ (YPTS_2533), UniProt B2K731, EC 3.2.1.52
  Hydrolysis of terminal non-reducing N-acetyl-D-hexosamine residues in N-acetyl-beta-D-hexosaminides.
  Location: Cytoplasm
  Evidence for the pathway: by sequence model
